Automatic matches of the figure's words to Homo sapiens gene names (unchecked): STAT3, TYK2, CISH, SRC, JAK1, JAK3, JAK2

Caption: Activation and regulation of the STAT3 signaling pathway. The STAT3 signaling pathway is turned on by the activation of cell surface receptor (growth factor or cytokine receptors) leading to recruitment and activation of JAK-family of proteins, which in turn recruits and phosphorylates STAT3. STAT3 can also be directly phosphorylated by non-tyrosine kinase receptors (Src or c-abl). Phosphorylated STAT3 homodimerizes and translocates to the nucleus where it regulates gene expression. The signaling pathway can be switched off by the actions of a phosphatase which dephosphorylates STAT3 and prevents dimer formation. Also, PIAS and SOCS family of protein can directly compete with STAT3 for either binding opportunities with the activating receptor or for dimerization and translocation into the nucleus. STAT3, signal transducers and activators of transcription 3; JAK, Janus kinase; SOCS, suppressors of cytokine signaling; PTP, protein-tyrosine phosphatase; PIAS, protein inhibitor of activated STATs.
Paper: Role of STAT3 in Transformation and Drug Resistance in CML. Rajesh R. Nair, et al. Front Oncol. 2012;2:30. PMC3355894, F1
Pathway figure: Activation and regulation of the STAT3 signaling pathway
